Kinetic measurements of one enzymatic reaction
Rhodococcus erythropolis: NDMA-dependent alcohol dehydrogenase (EC 1.1.99.36), P81747. Source: Nicotinoprotein (NADH-containing) alcohol dehydrogenase from Rhodococcus erythropolis DSM 1069: an efficient catalyst for coenzyme-independent oxidation of a broad spectrum of alcohols and the interconversion of alcohols and aldehydes (PMID 10784035).
  - forward direction; rate law Allosteric feedback inhibition; pH 7, 20 °C; concentration(Veratryl alcohol) 0.001 M, Vmax 1.617e-06 mol s^-1 g^-1, Vmax/Km(Cyclohexanone) 1 s^-1 g^-1, Km(Cyclohexanone) 0.0016 M

Reaction: Cyclohexanone + Veratryl alcohol <-> Cyclohexanol + Veratraldehyde (SABIO-RK)